# ZDHHC9
Organism: Homo sapiens

Complexes listed under this subunit:
1. GOLGA7, ZDHHC9 [PDB; PDB:8hf3]